OR7E18P (Homo sapiens): relations recorded in Comparative Toxicogenomics Database

OR7E18P is affected by 2,3,7,8-tetrachlorodibenzodioxine [PMID 26159488]; endosulfan [PMID 26159488].